Reaction: NADH + H(+) + heptan-2-one = NAD(+) + Heptan-2R-ol
Mass and charge balanced.

The same reaction in each source database:
- SABIO-RK: NAD+ + R-(-)-Heptan-2-ol = NADH + H+ + Heptan-2-one

Names: alcohol dehydrogenase
EC numbers: 1.1.1.1 (alcohol dehydrogenase)
Source identifiers: SABIO-RK 10747
MetaNetX MNXR130003
